Organism: Homo sapiens

Regulation collected from pathway and interaction resources:
1. ESR1 (Estrogen receptor) activates [this gene product] [SPIKE; PMID 11085516]
2. Binding partners, no direction known: SKIL [HPRD, SPIKE; PMID 15231748]

Intercellular roles and location: ecm, intracellular, ligand regulator, secreted

Target: TSKU
Identifier: Q8WUA8
Protein name: Tsukushi